Pathway: tricarboxylic acid cycle
Organism: Saccharophagus degradans (strain 2-40 / ATCC 43961 / DSM 17024)

Class: Carbohydrate metabolism

Sub-pathway: succinate from succinyl-CoA (ligase route)
Step 1 of 1: Succinate--CoA ligase [ADP-forming] subunit beta, gene sucC (Sde_2103), UniProt Q21IW6, EC 6.2.1.5
  succinyl-CoA + ADP + phosphate => succinate + ATP + CoA [RHEA:17661]
  succinyl-CoA + GDP + phosphate => GTP + succinate + CoA [RHEA:22120]
  Cofactors: Mg(2+)
  Evidence for the pathway: by sequence model
